MNXR150588: (2E,6E)-farnesyl-diphosphate diphosphate-lyase (cis-muuroladiene-forming)

Reaction: diphosphate + cis-muurola-4(15)5-diene = (2E,6E)-farnesyl diphosphate
Mass and charge balanced.
Compounds:
- diphosphate (MNXM11; chebi:33019), HO7P2, charge -3, SMILES [H]OP(=O)([O-])OP(=O)([O-])[O-]
- cis-muurola-4(15)5-diene (MNXM737408; chebi:192988), C15H24, charge 0, SMILES C=C1C=C2[C@H](C(C)C)CC[C@H](C)[C@H]2CC1
- (2E,6E)-farnesyl diphosphate (MNXM1363833; chebi:175763), C15H25O7P2, charge -3, SMILES CC(C)=CCC/C(C)=C/CC/C(C)=C/COP(=O)([O-])OP(=O)([O-])[O-]
EC numbers: 4.2.3.67 (cis-muuroladiene synthase)

The same reaction in each source database:
- KEGG R09627 ((2E,6E)-farnesyl-diphosphate diphosphate-lyase (cis-muuroladiene-forming)): trans,trans-Farnesyl diphosphate <=> cis-Muurola-4(14),5-diene + Diphosphate
